Possible Homo sapiens genes, matched automatically to the figure's text: EGFR, TNF, IL1B

Caption: Blockade of the P2Y2 receptor attenuates alcoholic liver inflammation by targeting the EGFR-ERK1/2 signaling pathway.
Paper: Blockade of the P2Y2 Receptor Attenuates Alcoholic Liver Inflammation by Targeting the EGFR-ERK1/2 Signaling Pathway. Zhen-Ni Liu, et al. Drug Des Devel Ther. 2022;16:1107-1120. PMC9013714, F7
Pathway figure: Blockade of the P2Y2 Receptor Attenuates Alcoholic Liver Inflammation by Targeting the EGFR-ERK1/2 Signaling Pathway
